MNXR143347: Carbonyl Reductase (NADPH)

Reaction: H(+) + NADPH + 5-oxo-(6E,8Z,11Z,14Z)-eicosatetraenoate = NADP(+) + (5S)-hydroxy-(6E,8Z,11Z,14Z)-eicosatetraenoate
Mass and charge balanced.
Compounds:
- H(+) (MNXM1; mnx:PROTON), H, charge 1, SMILES [H+]
- NADPH (MNXM738702; chebi:57783), C21H26N7O17P3, charge -4, SMILES NC(=O)C1=CN([C@@H]2O[C@H](COP(=O)([O-])OP(=O)([O-])OC[C@H]3O[C@@H](N4C=NC5=C4N=CN=C5N)[C@H](OP(=O)([O-])[O-])[C@@H]3O)[C@@H](O)[C@H]2O)C=CC1
- 5-oxo-(6E,8Z,11Z,14Z)-eicosatetraenoate (MNXM741577; chebi:65342), C20H29O3, charge -1, SMILES CCCCC/C=C\C/C=C\C/C=C\C=C\C(=O)CCCC(=O)[O-]
- NADP(+) (MNXM5; chebi:58349), C21H25N7O17P3, charge -3, SMILES NC(=O)C1=CC=C[N+]([C@@H]2O[C@H](COP(=O)([O-])OP(=O)([O-])OC[C@H]3O[C@@H](N4C=NC5=C4N=CN=C5N)[C@H](OP(=O)([O-])[O-])[C@@H]3O)[C@@H](O)[C@H]2O)=C1
- (5S)-hydroxy-(6E,8Z,11Z,14Z)-eicosatetraenoate (MNXM739655; chebi:90632), C20H31O3, charge -1, SMILES CCCCC/C=C\C/C=C\C/C=C\C=C\[C@@H](O)CCCC(=O)[O-]
EC numbers: 1.1.1.-; 1.1.1.M76

The same reaction in each source database:
- BiGG RE3476C (Carbonyl Reductase (NADPH)): H+ + Nicotinamide adenine dinucleotide phosphate - reduced + 5-oxo-(6E,8Z,11Z,14Z)-eicosatetraenoic acid = Nicotinamide adenine dinucleotide phosphate + 5(S)-HETE
- BiGG RE3476M (Carbonyl Reductase (NADPH)): H+ + Nicotinamide adenine dinucleotide phosphate - reduced + 5-oxo-(6E,8Z,11Z,14Z)-eicosatetraenoic acid = Nicotinamide adenine dinucleotide phosphate + 5(S)-HETE
- BiGG RE3476X (RE3476): H+ + Nicotinamide adenine dinucleotide phosphate - reduced + 5-oxo-(6E,8Z,11Z,14Z)-eicosatetraenoic acid = Nicotinamide adenine dinucleotide phosphate + 5(S)-HETE
- KEGG R13040: 5(S)-HETE + NADP+ <=> 5-OxoETE + NADPH + H+
- MetaCyc RXN-22994: 5(S)-HETE + NADP+ => 5-oxo-ETE + NADPH + H+
